Text mining of the figure suggests these Homo sapiens genes: FAT4, FZD6, FZD3, DVL1, DVL2, PRICKLE2, CELSR1, VANGL1, VANGL2, PRICKLE1, FUZ, INTU, RHOA, PRKCD, RHOB, FRZB, PTK7, WNT5A, RAC1, WNT11, CDC42, ROCK1

Caption: Known components of the PCP signalling pathway and related cellular functions. Examples of core (Fzd) and Fat/Dachsous (Fat) PCP components, PCP effectors, and their involvement in the cytoskeleton and cellular functions in vertebrate animals are shown. Note that these cellular functions are often tissue and cell-type specific.
Paper: Patterning skin by planar cell polarity: the multi-talented hair designer. Jiang Chen, et al. Exp Dermatol. ;21(2):81-85. PMC3257556, F2
Pathway figure: Known components of the PCP signalling pathway and related cellular functions
